EC 3.2.1.151: xyloglucan-specific endo-beta-1,4-glucanase (BRENDA) (part 5 of 5)
Reaction: xyloglucan + H2O = xyloglucan oligosaccharides

Han, Y.; Zhu, Q.; Zhang, Z.; Meng, K.; Hou, Y.; Ban, Q.; Suo, J.; Rao, J. Analysis of xyloglucan endotransglycosylase/hydrolase (XTH) genes and diverse roles of isoenzymes during persimmon fruit development and postharvest softening (2015), PLoS ONE, 10, e0123668 .
Organisms: Diospyros kaki
Protein: A0A067XSJ2, XTH3 (G5DAC8), XTH4 (G5DAC9) (A0A067XSJ2: cv. Fupingjianshi, i.e. Diospyros chinensis; XTH3 (G5DAC8): cv. Fuping Jianshi, i.e. Diospyros chinensis; XTH4 (G5DAC9): cv. Fupingjianshi, i.e. Diospyros chinensis)
Natural substrates and products: xyloglucan + H2O -> ?
Substrates and products: tamarind xyloglucan + H2O -> ? (3% tamarind xyloglucan)
Function: evolution (the XTH isozymes contain the conserved DEIDFEFLG motif identified as the catalytic domain of XTH); physiological function (several XTH isozymes function in persimmon (Diospyros kaki) fruit development and postharvest softening. Isozymes DkXTH1, DkXTH4, and DkXTH5 expressions peak in immature expanding fruit, and their higher expression is observed along with higher fruit firmness in cold-treated fruit or firmer cultivar fruit during storage. The opposite gene expression patterns are observed in DkXTH2 and DkXTH3, which reach maxima concomitance with pronounced fruit softening. Meanwhile, the xyloglucan endotransglycosylase (XET, EC 2.4.1.207) enzymes play important roles in both the rapid growth and ripening of persimmon fruit. Furthermore, the recombined DkXTH1 and DkXTH2 proteins show significant XET activity without any detected XEH (EC 3.2.1.151) activity)
Localisation: cell wall; the enzyme contains a signal peptide
Source tissue: fruit (expression analysis of isozymes DkXTH1-5 during Fuping Jianshi fruit development, expression patterns, overview)
Post-translational modification: glycoprotein (the enzyme contains a potential N-linked glycosylation (N-X-S/T) site)
Subunits: x * 31930, sequence calculation; x * 32340, sequence calculation; x * 33530, sequence calculation
pH optimum: 5.5 (assay at)
Temperature optimum: 37 °C (assay at)
pI: 5.36 (sequence calculation); 6.45 (sequence calculation); 8.94 (sequence calculation)
Cloning: gene XTH3, DNA and amino acid sequence determination and analysis, sequence comparisons and phylogenetic tree, quantitative real-time PCR expession analysis, recombinant expression of His-tagged enzyme in Escherichia coli strain BL21; gene XTH4, DNA and amino acid sequence determination and analysis, sequence comparisons and phylogenetic tree, quantitative real-time PCR expession analysis, recombinant expression of His-tagged enzyme in Escherichia coli strain BL21; gene XTH5, DNA and amino acid sequence determination and analysis, sequence comparisons and phylogenetic tree, quantitative real-time PCR expession analysis, recombinant expression of His-tagged enzyme in Escherichia coli strain BL21
Purification: native enzyme by ultrafiltration, dialysis, and gel filtration, recombinant His-tagged enzyme from Escherichia coli strain BL21 by nickel affinity chromatography and dialysis
Names used: DkXTH3; DkXTH4; DkXTH5; cf. EC 2.4.1.207; XEH; XTH; xyloglucan endohydrolase; xyloglucan endotransglycosylase/hydrolase

Damasio, A.R.; Rubio, M.V.; Goncalves, T.A.; Persinoti, G.F.; Segato, F.; Prade, R.A.; Contesini, F.J.; de Souza, A.P.; Buckeridge, M.S.; Squina, F.M. Xyloglucan breakdown by endo-xyloglucanase family 74 from Aspergillus fumigatus (2017), Appl. Microbiol. Biotechnol., 101, 2893-2903 .
Organisms: Aspergillus fumigatus, Aspergillus fumigatus Af293, Aspergillus fumigatus ATCC MYA-4609, Aspergillus fumigatus CBS 101355, Aspergillus fumigatus FGSC A1100
Protein: AFUA_8G01490 (Q4WB93) (i.e. Aspergillus fumigatus) [Aspergillus fumigatus, Aspergillus fumigatus Af293, Aspergillus fumigatus ATCC MYA-4609, Aspergillus fumigatus CBS 101355, Aspergillus fumigatus FGSC A1100]
Natural substrates and products: xyloglucan + H2O -> xyloglucan oligosaccharides [Aspergillus fumigatus, Aspergillus fumigatus CBS 101355, Aspergillus fumigatus ATCC MYA-4609, Aspergillus fumigatus FGSC A1100, Aspergillus fumigatus Af293]
Substrates and products: xyloglucan + H2O -> xyloglucan oligosaccharides (xyloglucan from tamarind (i.e. XyGt, MW about 225 kDa, sugar composition: xylose 34%, glucose 45%, galactose 18%, and arabinose 3%) is used as substrate for activity assays. Oligosaccharides from xyloglucan hydrolysis by AfXEG74 are derivatized with 8-aminopyrene-1,3,6-trisulfonic acid (APTS) by reductive amination and analyzed by capillary zone electrophoresis with a laser-induced fluorescence detector. Generation of XyGO with DP4 as the major product, assignment and interpretation of MALDI-TOF MS peaks after tamarind xyloglucan hydrolysis by AfXEG74, overview. Substrate specificity is evaluated employing many substrates, including mannan, microcrystalline cellulose (Avicel and Sigmacell 50), carboxymethyl cellulose (CMC), larch arabinogalactan, chitosan, xylan from beechwood, lichenan, rye arabinoxylan, barley beta-glucan, and XyGt. AfXEG74 does not cleave short xyloglucan oligosaccharides) [Aspergillus fumigatus, Aspergillus fumigatus CBS 101355, Aspergillus fumigatus ATCC MYA-4609, Aspergillus fumigatus FGSC A1100, Aspergillus fumigatus Af293]
KM: kinetics with substrate XyGt, pH 5.5, 50°C, Km is 1.5 mg/ml [Aspergillus fumigatus]
kcat: 16.4 s-1 for xyloglucan (recombinant enzyme, pH 5.5, 50°C) [Aspergillus fumigatus]
Specific activity: 11.9 µmol/min/mg (purified recombinant enzyme, pH 5.5, 50°C, substrate XyGt) [Aspergillus fumigatus]
Function: evolution (the enzyme belongs to the endo-xyloglucanase family 74, GH74, family of enzymes. Phylogenetic diversity and catalytic mechanism of GH74 xyloglucanases from Ascomycete fungi, analysis of genome-wide distribution of GH74-encoding genes in ascomycetes, overview) [Aspergillus fumigatus]; mode of action of enzyme AfXEG74, overview. AfXEG74 hydrolyzes xyloglucan from tamarind (XyGt) by acting mainly on unbranched glucosyl residues (G), either before or after this position. In some cases, XX positions can also be attacked at specific points, for example when this motif is linked to the XG position that occurs in regions deprived of galactosyl branches [Aspergillus fumigatus]; physiological function (enzyme AfXEG74 has no CBM modul and shows high specificity in xyloglucan hydrolysis. AfXEG74 does not cleave short xyloglucan oligosaccharides) [Aspergillus fumigatus]
Source tissue: mycelium [Aspergillus fumigatus]
Post-translational modification: glycoprotein (the enzyme has five predicted N-glycosylation sites) [Aspergillus fumigatus]
Subunits: x * 85000, sequence calculation, x * 100000, recombinant enzyme, SDS-PAGE [Aspergillus fumigatus]
pH optimum: 5.5 (recombinant enzyme, with substrate XyGt) [Aspergillus fumigatus]
pH range: 4.5-7.5 (activity range, recombinant enzyme, profile overview) [Aspergillus fumigatus]
Temperature optimum: 50 °C (recombinant enzyme, with substrate XyGt) [Aspergillus fumigatus]
Temperature range: 30-65 °C (activity range, recombinant enzyme, profile overview) [Aspergillus fumigatus]
pI: 5.11 (sequence calculation) [Aspergillus fumigatus]
Thermal stability: 57.2 °C (melting temperature (Tm) of AfXEG74 is 57.2°C) [Aspergillus fumigatus]
Cloning: gene AFUA_8G01490, DNA and amino acid sequence determination and analysis, sequence comparisons and phylogenetic analysis, detailed overview. Recombinant enzyme expression in Aspergillus nidulans strain A773 [Aspergillus fumigatus]
Names used: AfXEG74 [Aspergillus fumigatus]; AspGD [Aspergillus fumigatus]